EC 2.7.11.12: cGMP-dependent protein kinase (BRENDA) (part 3 of 6)

Diaz, C.A.; Allocco, J.; Powles, M.A.; Yeung, L.; Donald, R.G.; Anderson, J.W.; Liberator, P.A. Characterization of Plasmodium falciparum cGMP-dependent protein kinase (PfPKG): Antiparasitic activity of a PKG inhibitor (2006), Mol. Biochem. Parasitol., 146, 78-88.
Organisms: Plasmodium falciparum
Substrates and products: ATP + Arg-Lys-Arg-Ser-Arg-Ala-Glu -> ADP + Arg-Lys-Arg-O-phospho-Ser-Arg-Ala-Glu (i.e. Glasstide, a commercial peptide substrate); ATP + GKKRKRSRKES -> ADP + GKKRKRS(P)RKES (i.e. MCPD-4, a commercial peptide substrate); ATP + GRTGRRNSI -> ADP + phosphorylated GRTGRRNSI (i.e. PKI, a commercial peptide substrate); ATP + histone H2B -> ADP + phosphorylated histone H2B; ATP + Kemptide -> ADP + phosphorylated Kemptide (i.e. LRRASLG, a commercial peptide substrate)
Cofactors: ATP
Metals and ions: Mg2+
Activators (+): cGMP (cooperative kinetics of stimulation)
Inhibitors (-): pyrrole 4-[2-(4-fluorophenyl)-5-(1-methylpiperidine-4-yl)-1H pyrrol-3-yl] pyridine (inhibits native and recombinant enzyme, shows antiparasitic activity being active against Plasmodium falciparum blood cell stages cultured in vitro, IC50 for the native enzyme is 8.35 nM, and for the recombinant FLAG-tagged enzyme 3.48 nM)
IC50: 0.00000348 mM for pyrrole 4-[2-(4-fluorophenyl)-5-(1-methylpiperidine-4-yl)-1H pyrrol-3-yl] pyridine (IC50 for the recombinant FLAG-tagged enzyme 3.48 nM); 0.00000835 mM for pyrrole 4-[2-(4-fluorophenyl)-5-(1-methylpiperidine-4-yl)-1H pyrrol-3-yl] pyridine (inhibits native and recombinant enzyme, shows antiparasitic activity being active against Plasmodium falsiparum blood cell stages cultured in vitro, IC50 for the native enzyme is 8.35 nM)
KM: kinetics; 0.062 mM for GRTGRRNSI (pH 7.4, 37°C, recombinant FLAG-tagged enzyme)
Specific activity: 0.000006 µmol/min/mg (purified recombinant FLAG-tagged enzyme, substrate Glasstide); 0.000028 µmol/min/mg (purified recombinant FLAG-tagged enzyme, substrate Kemptide); 0.000037 µmol/min/mg (purified recombinant FLAG-tagged enzyme, substrate MCPD-4); 0.000041 µmol/min/mg (purified recombinant FLAG-tagged enzyme, substrate histone H2B); 0.0004 µmol/min/mg (purified recombinant FLAG-tagged enzyme, substrate PKI)
Subunits: x * 98000, native enzyme, SDS-PAGE
Molecular weight: 98000 Da (x * 98000, native enzyme, SDS-PAGE)
pH optimum: 7.4 (assay at)
Temperature optimum: 37 °C (assay at)
Cloning: DNA and amino acid sequence determination and analysis, transient expression of FLAG-tagged enzyme in Toxoplasma gondii parasites, comparison of properties of the recombinant enzyme to the native one
Purification: native enzyme is purified partially by cGMP affnity and ion exchange chromatography, recombinant FLAG-tagged enzyme from Toxoplasma gondii by anti-FLAG affinity chromatography
Application: drug development (the enzyme is a target for antiparasitic drugs, e.g. pyrrole 4-[2-(4-fluorophenyl)-5-(1-methylpiperidine-4-yl)-1H pyrrol-3-yl] pyridine)
Names used: cyclic GMP-dependent protein kinase; PKG

Bois, P.R.; Brochard, V.F.; Salin-Cantegrel, A.V.; Cleveland, J.L.; Grosveld, G.C. FoxO1a-cyclic GMP-dependent kinase I interactions orchestrate myoblast fusion (2005), Mol. Cell. Biol., 25, 7645-7656.
Organisms: Mus musculus
Natural substrates and products: ATP + FoxO1a -> ADP + phosphorylated FoxO1a (interaction of enzyme with FocO1a is involved in regulation of myoblast cell fusion during myogenesis)
Substrates and products: ATP + FoxO1a -> ADP + phosphorylated FoxO1a (enzyme expression is activated by FoxO1a which is then phosphorylated by cGKI for feedback inhibition of FoxO1a DNA binding, phosphorylation of Ser152-155 and Ser184, and weakly of Ser266 and Ser268)
Cofactors: ATP
Activators (+): cGMP (dependent on); FoxO1a (directly activates enzyme expression binding to DNA in skeletal muscle)
Source tissue: myoblast (primary); myocyte; myotube; skeletal muscle cell
Variants: primary myoblast of enzyme-deficient mice mutants show excessive cell fusion
Names used: cGKI; cyclic GMP-dependent kinase I

Grassi, C.; D'Ascenzo, M.; Azzena, G.B. Modulation of CaV1 and CaV2.2 channels induced by nitric oxide via cGMP-dependent protein kinase (2004), Neurochem. Int., 45, 885-893.
Organisms: Homo sapiens
Natural substrates and products: NO induces enzyme activity responsible for modulation/inhibition of voltage-gated CaV1 and CaV2.2, i.e. L- and N-type, Ca2+ channels in neuroblastoma cells, in cardiovascular and smooth muscle cells Ca2+ channel activity is inhibited by direct nitrosylation of the channel proteins by NO, overview
Activators (+): 8-Br-cGMP; cGMP (dependent on); NO, from NO donor sodium nitroprusside, induces cGMP production and thus increases enzyme activity
Inhibitors (-): KT5823 (specific PKG inhibitor)
Source tissue: IMR-32 cell (neuroblastoma cell line); neuroblastoma cell
Names used: PKG

Feil, S.; Zimmermann, P.; Knorn, A.; Brummer, S.; Schlossmann, J.; Hofmann, F.; Feil, R. Distribution of cGMP-dependent protein kinase type I and its isoforms in the mouse brain and retina (2005), Neuroscience, 135, 863-868.
Organisms: Mus musculus
Activators (+): cGMP (dependent on); NO induces cGMP production and thus increases enzyme activity
Source tissue: amygdala; brain; central nervous system; cerebellum (predominant expression of isozyme cGKIalpha); cerebral cortex (predominant expression of isozyme cGKIbeta); eye (similar expression of isozymes cGKIalpha and cGKIbeta); hippocampus (predominant expression of isozyme cGKIbeta); hypothalamus (predominant expression of isozyme cGKIbeta); medulla oblongata (predominant expression of isozyme cGKIalpha); distribution of cGKI isozymes in brain and eye, overview; olfactory bulb (predominant expression of isozyme cGKIbeta); pineal peduncle; pituitary gland (similar expression of isozymes cGKIalpha and cGKIbeta); retina; subcommissural organ
Names used: cGKI; cGMP-dependent protein kinase type I

Wolfsgruber, W.; Feil, S.; Brummer, S.; Kuppinger, O.; Hofmann, F.; Feil, R. A proatherogenic role for cGMP-dependent protein kinase in vascular smooth muscle cells (2003), Proc. Natl. Acad. Sci. USA, 100, 13519-13524.
Organisms: Mus musculus
Protein: wild-type and artherosclerotic mice
Natural substrates and products: cGKI mediates NO signaling and plays a proatherogenic role in vascular smooth muscle cells, enzyme activation in primary smoothe muscle cells results in increased levels of proliferation and vascular cell adhesion molecule-1, peroxisome proliferato-activated receptor gamma, and phosphatidylinositol 3-kinase/Akt signaling, and in decreased plasminogen activator inhibitor 1 mRNA, overview
Activators (+): 8-Br-cGMP; cGMP; the enzyme mediates NO antiatherogenic and proatherogenic effects
Source tissue: smooth muscle cell (vascular, aortic)
Variants: construction of cGKI knockout mice
Names used: cGKI

Wall, M.E.; Francis, S.H.; Corbin, J.D.; Grimes, K.; Richie-Jannetta, R.; Kotera, J.; Macdonald, B.A.; Gibson, R.R.; Trewhella, J. Mechanisms associated with cGMP binding and activation of cGMP-dependent protein kinase (2003), Proc. Natl. Acad. Sci. USA, 100, 2380-2385.
Organisms: Homo sapiens
Protein: PKG-Ibeta
Cofactors: ATP
Activators (+): cGMP (highly dependent on, about 10fold activation, binding and activation mechanisms for wild-type and mutant PKG-Ibeta, modeling, the enzyme elongates upon cGMP binding)
KM: dissociation constants for cGMP binding by wild-type and mutant PKG-Ibeta
Specific activity: 2.72 µmol/min/mg (purified monomeric PKG-Ibeta deletion mutant DELTA1-52)
Variants: construction of a PKG-Ibeta deletion mutant DELTA1-52
Subunits: monomer (structure analysis of PKG-Ibeta deletion mutant DELTA1-52, light scattering)
Names used: PKG-I

Danielewski, O.; Schultess, J.; Smolenski, A. The NO/cGMP pathway inhibits Rap 1 activation in human platelets via cGMP-dependent protein kinase I (2005), Thromb. Haemost., 93, 319-325.
Organisms: Homo sapiens
Natural substrates and products: the NO/cGMP pathway including inhibits Ca2+-dependent and turbulence-induced Rap 1 activation in human platelets mediated by cGKI in platelets and megakaryocytes
Substrates and products: ATP + VASP -> ADP + VAS(P)P
Cofactors: ATP
Activators (+): 8-pCPT-CGMP (i.e. i.e. 8-(4-chlorophenylthio)guanosine 3',5'-cyclic monophosphate, cGMP analogue, membrane-permeable); cGMP (dependent on); cGKI activity is induced by NO via increased cGMP production
Inhibitors (-): Rp-8-pCPT-cGMP (i.e. Rp-8-(4-chlorophenylthio)guanosine 3',5'-cyclic monophosphate, cGKI inhibitor, reverses the NO effects)
Source tissue: blood platelet; MEG-01 cell (megakaryocyte cell line); megakaryocyte (MEG-01 cell line)
Names used: cGKI; cGMP-dependent protein kinase I

Roberts, J.D.; Chiche, J.D.; Kolpa, E.M.; Bloch, D.B.; Bloch, K.D. cGMP-dependent protein kinase I interacts with TRIM39R, a novel Rpp21 domain-containing TRIM protein (2007), Am. J. Physiol. Lung Cell Mol. Physiol., 293, L903-L912.
Organisms: Homo sapiens
Protein: two isozymes alpha and beta of PKGI
Natural substrates and products: ATP + TRIM39 -> ADP + phosphorylated TRIM39; ATP + TRIM39R -> ADP + phosphorylated TRIM39R (PKGI interacts with TRIM39R, a Rpp21 domain-containing TRIM protein, in the kinase phosphorylation domain); PKGI, in part, mediates the regulation of pulmonary cell proliferation and phenotype caused by NO and cGMP, in cells that lack PKGI such as highly passaged vascular smooth muscle cells, NO and cGMP do not regulate cell proliferation and phenotype
Substrates and products: ATP + TRIM39 -> ADP + phosphorylated TRIM39 (phosphorylation of the tripartite motif protein 39 in the conserved phosphorylation domain by PKGI, recombinantly expresses TRIM39 substrate); ATP + TRIM39R -> ADP + phosphorylated TRIM39R (phosphorylation of the endogenous putative PKGI-interactor and TRIM39 variant in the conserved phosphorylation domain by PKGI, recombinantly expresses TRIM39R substrate)
Cofactors: ATP
Metals and ions: Mg2+
Activators (+): cGMP; NO (NO stimulates PKGI in vascular smooth umscle cells contributing to cytoskelatl kinetics and phenotype, overview)
Source tissue: HEp-2 cell; lung; smooth muscle
pH optimum: 7.4 (assay at)
Cloning: alternate splicing of the 5' end of a pre-mRNA encoded by a single gene results in isozymes alpha and beta PKGI, expression of the constitutively active catalytic region of PKGI from a lung cDNA library, and co-expression with TRIM39R in a yeast two hybrid system
Names used: cGMP-dependent protein kinase I; PKGI

Giordano, D.; Magaletti, D.M.; Clark, E.A. Nitric oxide and cGMP protein kinase (cGK) regulate dendritic-cell migration toward the lymph-node-directing chemokine CCL19 (2006), Blood, 107, 1537-1545.
Organisms: Homo sapiens
Natural substrates and products: ATP + vasodilator stimulated phosphoprotein -> ADP + phosphorylated vasodilator stimulated phosphoprotein (phosphorylation of vasodilator stimulated phosphoprotein, i.e. VASP, induces detachment of VASP and other cytoskeletal proteins from focal adhesion, phosphorylated VASP may prevent dendritic cells from migrating towards CCl19); NO and cGMP protein kinase regulate dendritic-cell migration toward the lymph-node-directing chemokine CCL19, cGMP/cGK pathway, overview
Substrates and products: ATP + vasodilator stimulated phosphoprotein -> ADP + phosphorylated vasodilator stimulated phosphoprotein (phosphorylation at Ser239)
Cofactors: ATP
Activators (+): cGMP; lipopolysaccharides (induces enzyme expression and activates the enzyme); NO
Inhibitors (-): the enzyme is regulated via negative feedback
Source tissue: dendritic cell (derived from CD14+ monocytes)
Names used: CGK

Begonja, A.J.; Geiger, J.; Rukoyatkina, N.; Rauchfuss, S.; Gambaryan, S.; Walter, U. Thrombin stimulation of p38 MAP kinase in human platelets is mediated by ADP and thromboxane A2 and inhibited by cGMP/cGMP-dependent protein kinase (2007), Blood, 109, 616-618.
Organisms: Homo sapiens
Natural substrates and products: PKG inhibits p38 MAPK activation in platelets
Activators (+): 8-(4-chlorophenylthio)guanosine 3',5'-cyclic monophosphate; 8-Br-cGMP; cGMP
Source tissue: blood platelet
Names used: PKG

Hou, Y.; Wong, E.; Martin, J.; Schoenlein, P.V.; Dostmann, W.R.; Browning, D.D. A role for cyclic-GMP dependent protein kinase in anoikis (2006), Cell. Signal., 18, 882-888.
Organisms: Homo sapiens
Protein: isozymes alpha and beta of type 1 PKG
Natural substrates and products: ATP + vasodilator stimulated phosphoprotein -> ADP + phosphorylated vasodilator stimulated phosphoprotein; the enzyme is involved in development of anoikis, an essential process in which a loss of adhesion to the substratum alters intracellular signaling pathways that lead to apoptosis
Cofactors: ATP
Activators (+): 8-bromo-cGMP; cGMP
Inhibitors (-): DT-2 peptide (a HIV tat peptide sequence, blocks type 1 PKG)
Source tissue: CCD-841 cell (colonic epithelial cell line); colon; epithelial cell; no expression of PKG in colon carcinoma cell lines SW480 and SW620
Variants: enzyme inhibition by a dominant negative PKG construct G1alphaR-GFP, enzyme inhibition blocks apoptosis in suspended CCD841 cells
Names used: cyclic-GMP dependent protein kinase; PKG; type 1 PKG

Godfrey, E.W.; Longacher, M.; Neiswender, H.; Schwarte, R.C.; Browning, D.D. Guanylate cyclase and cyclic GMP-dependent protein kinase regulate agrin signaling at the developing neuromuscular junction (2007), Dev. Biol., 307, 195-201.
Organisms: Bos taurus
Natural substrates and products: guanylate cyclase and cyclic GMP-dependent protein kinase regulate agrin signaling at the postsynaptic differentiation of developing neuromuscular junctions, molecular mechanism
Activators (+): 8-bromo-cyclic GMP; cGMP
Inhibitors (-): Rp-8-pCPT-cGMPS
Localisation: neuromuscular junction
Source tissue: skeletal muscle cell (embryonic)
Variants: overexpression in Xenopus laevis of either guanylate cyclase or PKG in embryos increases acetylcholine receptor aggregate area by 60170%, whereas expression of a dominant negative form of guanylate cyclase inhibits endogenous aggregation by 50%, overview
Cloning: expression of PKGIalpha in transgenic Xenopus laevis embryos
Names used: cyclic GMP-dependent protein kinase; PKG

Waldkirch, E.S.; Uckert, S.; Langnaese, K.; Richter, K.; Jonas, U.; Wolf, G.; Andersson, K.E.; Stief, C.G.; Hedlund, P. Immunohistochemical distribution of cyclic GMP-dependent protein kinase-1 in human prostate tissue (2007), Eur. Urol., 52, 495-501.
Organisms: Homo sapiens
Protein: alpha and beta isozymes of cGKI
Source tissue: heart; alpha and beta isozymes of cGKI show a different tissue distribution; prostate gland (transition zone, distribution of cGKI); smooth muscle (high expression levels of cGKI in vascular and intestinal smooth muscle, both isozymes in cardiovascular muscle, fibromuscular stroma)
Names used: cGKI; cyclic GMP-dependent protein kinase-1

Scholten, A.; Fuss, H.; Heck, A.J.; Dostmann, W.R. The hinge region operates as a stability switch in cGMP-dependent protein kinase I alpha (2007), FEBS J., 274, 2274-2286.
Organisms: Bos taurus
Protein: PKGIalpha
Natural substrates and products: PKGIalpha is a major branch point in the nitric oxide and natriuretic peptide-induced cGMP-signaling pathway. PKG plays a pivotal role in several important biological processes such as the regulation of smooth muscle relaxation, and synaptic plasticity
Substrates and products: ATP + peptide W15 -> ADP + phosphorylated peptide W15 (peptide substrate sequence TQAKRKKSLAMA)
Cofactors: ATP
Metals and ions: Mg2+
Activators (+): cGMP (molecular mechanism and thermodynamics)
KM: thermodynamics of PKGIalpha activation by cGMP, overview
Variants: construction of a DELTA1-77 truncation mutant; R77L (site-directed mutagenesis, the PKGIalpha mutation not only stabilizes the N-terminus but extends a stabilizing effect on the remaining domains of the enzyme as well)
Subunits: dimer (2 * 76000, wild-type enzyme, SDS-PAGE); peptide fragment identification by mass spectrometry after limited proteolysis of wild-type PKG in the absence and presence of cGMP, overview
Molecular weight: 76000 Da (2 * 76000, wild-type enzyme, SDS-PAGE)
Cloning: overexpression of wild-type and mutant enzymes in Spodoptera frugiperda Sf9 cells using the baculovirus infection method
Names used: cGMP-dependent protein kinase I alpha; PKG Ialpha

Raizen, D.M.; Cullison, K.M.; Pack, A.I.; Sundaram, M.V. A novel gain-of-function mutant of the cyclic GMP-dependent protein kinase egl-4 affects multiple physiological processes in Caenorhabditis elegans (2006), Genetics, 173, 177-187.
Organisms: Caenorhabditis elegans
Protein: several strains
Natural substrates and products: PKG has an instructive signaling role to control many aspects of animal physiology
Substrates and products: structure-function relationship of PKG
Cofactors: ATP
Metals and ions: Mg2+
Activators (+): cGMP
Variants: construction of the gain-of-function mutant egl-4 of PKG, mutation causes increased normal gene activity although it is associated with a reduced EGL-4 protein level, multiple phenotypes of egl-4 dominant mutants, detailed analysis, overview, isolation of egl-4 loss-of-function mutations in cis to ad450sd and of extragenic suppressors of ad450sd, overview
Subunits: structure-function relationship of PKG
Cloning: gene egl-4, expression analysis of wild-type and mutant enzymes
Names used: cyclic GMP-dependent protein kinase; PKG

Fryer, B.H.; Wang, C.; Vedantam, S.; Zhou, G.L.; Jin, S.; Fletcher, L.; Simon, M.C.; Field, J. cGMP-dependent protein kinase phosphorylates p21-activated kinase (Pak) 1, inhibiting Pak/Nck binding and stimulating Pak/vasodilator-stimulated phosphoprotein association (2006), J. Biol. Chem., 281, 11487-11495.
Organisms: Homo sapiens
Protein: isozyme PKG 1beta
Natural substrates and products: ATP + p21-activated kinase -> ADP + phosphorylated p21-activated kinase (PKG phosphorylation of p21-activated kinase, i.e. Pak, regulates HeLa cell and human umbilical vein endothelial cell morphology and cellular remodeling, time course of Pak1 activation in vivo, overview, PKG stimulates association of vasodilator-stimulated phosphoprotein VASP with Pak)
Substrates and products: ATP + p21-activated kinase -> ADP + phosphorylated p21-activated kinase (activation of the wild-type p21-activated kinase, i.e. Pak1, PKG phosphorylates wild-type and mutant K299R Pak, PKG phosphorylates especially N-terminal amino acids 174, e.g. Ser21, and does not phosphorylate a fragment encompassing amino acids 67149 and only weakly phosphorylated fragments from the central region of Pak1 encompassing amino acids 147231 and the C-terminal catalytic region, amino acids 231544, no activity with Pak1 mutant S21A, overview)
Cofactors: ATP
Metals and ions: Mg2+
Inhibitors (-): 8-(4-chlorophenylthio)guanosine 3',5'-cyclic monophosphate
Source tissue: endothelial cell (HUVEC); HeLa cell; umbilical vein (HUVEC)
pH optimum: 7.4 (assay at)
Temperature optimum: 30 °C (assay at)
Cloning: expression of isozyme PKG1beta in COS-7 or 293T cells
Names used: the enzyme belongs to the AGC kinase family; PKG

Zeng, Y.; Zhuang, S.; Gloddek, J.; Tseng, C.C.; Boss, G.R.; Pilz, R.B. Regulation of cGMP-dependent protein kinase expression by Rho and Kruppel-like transcription factor-4 (2006), J. Biol. Chem., 281, 16951-16961.
Organisms: Rattus norvegicus
Natural substrates and products: PKG I plays a major role in vascular homeostasis by mediating smooth muscle relaxation in response to nitric oxide, regulation of PKG I expression by Rho and Kruppel-like transcription factor-4, RhoA is involved in decreased PKG I levels in vascular smooth muscle cells found in some models of hypertension and vascular injury, overview
Activators (+): Rac1 stimulates PKG I expression
Inhibitors (-): Rho and Krueppel-like transcription factor-4 KLF4, a bound nuclear protein, suppress PKG I expression requiring Sp1 consensus sequences in the PKG I promoter, suppression in a in a cell density-dependent manner
Source tissue: aorta; CS54 cell (pulmonary artery smooth muscle cell line); smooth muscle (pulmonary artery); vascular cell
Variants: siRNA-mediated down-regulation of RhoA derepresses PKG I expression
Names used: PKG I

Fiedler, B.; Feil, R.; Hofmann, F.; Willenbockel, C.; Drexler, H.; Smolenski, A.; Lohmann, S.M.; Wollert, K.C. cGMP-dependent protein kinase type I inhibits TAB1-p38 mitogen-activated protein kinase apoptosis signaling in cardiac myocytes (2006), J. Biol. Chem., 281, 32831-32840.
Organisms: Mus musculus, Mus musculus C57BL/6, Rattus norvegicus
Protein: C57BL/6 [Mus musculus, Mus musculus C57BL/6]; Sprague-Dawley rats [Rattus norvegicus]
Natural substrates and products: cGMP-activated PKGI inhibits TAB1-p38 mitogen-activated protein kinase apoptosis signaling in cardiac myocytes and protects them from ischemia and reperfusion injury, cGMP-activated PKG I does not inhibit MKK3- and MKK6-p38 MAPK signaling, overview [Mus musculus, Rattus norvegicus, Mus musculus C57BL/6]
Cofactors: ATP [Mus musculus, Rattus norvegicus]
Metals and ions: Mg2+ [Mus musculus, Rattus norvegicus]
Activators (+): cGMP [Mus musculus, Rattus norvegicus]
Source tissue: cardiomyocyte [Mus musculus, Rattus norvegicus]
Variants: constructing PKG I-DELTAN1-92, a PKG I mutant lacking the N-terminal 92 amino acids [Rattus norvegicus]; during ischemia and reperfusion in vivo, mice with a cardiac myocyte-restricted deletion of PKG I display a more pronounced interaction of TAB1 with p38MAPK and a stronger phosphorylation of p38 MAPK in the myocardial area at risk during reperfusion and more apoptotic cardiac myocytes in the infarct border zone as compared to wild-type littermates [Mus musculus]
Cloning: co-expression of FLAG-tagged p38alpha MAPK, and PKG Ialpha or PKG I-DELTAN1-92 plasmid expression vectors, and stimulation with 8-pCPT-cGMP, in HEK-293 cells [Rattus norvegicus]
Names used: cGMP-dependent protein kinase type I [Mus musculus, Rattus norvegicus]; PKGI [Mus musculus, Rattus norvegicus]

Das, A.; Smolenski, A.; Lohmann, S.M.; Kukreja, R.C. Cyclic GMP-dependent protein kinase Ialpha attenuates necrosis and apoptosis following ischemia/reoxygenation in adult cardiomyocyte (2006), J. Biol. Chem., 281, 38644-38652.
Organisms: Homo sapiens
Protein: isozymes PKGIalpha and PKGIbeta
Natural substrates and products: ATP + Akt -> ADP + phosphorylated Akt; PKG Ialpha attenuates necrosis and apoptosis following ischemia/reoxygenation in adult cardiomyocyte, overview
Substrates and products: ATP + Akt -> ADP + phosphorylated Akt (phosphorylation at Ser473)
Cofactors: ATP
Metals and ions: Mg2+
Source tissue: cardiomyocyte
Variants: overexpression of active PKGIalpha, but not of the inactive mutant K390A, increases of Akt and inhibits necrosis and apoptosis in cardiomyocytes, overview
Cloning: adenoviral transfection of rat adult cardiomyocytes with the human isozyme PKGIalpha and its catalytically inactive mutant PKGIalphaK390A
Names used: PKGIalpha; PKGIbeta

Nanamori, M.; Chen, J.; Du, X.; Ye, R.D. Regulation of leukocyte degranulation by cGMP-dependent protein kinase and phosphoinositide 3-kinase: potential roles in phosphorylation of target membrane SNARE complex proteins in rat mast cells (2007), J. Immunol., 178, 416-427.
Organisms: Rattus norvegicus
Natural substrates and products: ATP + target membrane SNARe complex -> ADP + phosphorylated target membrane SNARe complex (the enzyme is involved in regulation of degranulation of leukocytes by phosphorylation of target membrane SNARe complex together with the phosphoinositide 3-kinase)
Cofactors: ATP
Activators (+): 8-bromo-cGMP; cGMP; formyl-methionyl-leucyl-phenylalanine
Inhibitors (-): KT5823 (in vivo inhibition in leukemia cells causes reduced agonist-stimulated beta-hexosaminidase release and abolishes vesicular fusion with the plasma membrane); Rp-8-Br-cGMP (in vivo inhibition in leukemia cells causes reduced agonist-stimulated beta-hexosaminidase release and abolishes vesicular fusion with the plasma membrane)
Source tissue: leukemia cell; leukocyte; mast cell; RBL-2H3 cell (a basophilic leukemia cell line)
pH optimum: 7.4 (assay at)
Temperature optimum: 37 °C (assay at)
Names used: PKG

Zhang, C.; Ondeyka, J.G.; Herath, K.B.; Guan, Z.; Collado, J.; Pelaez, F.; Leavitt, P.S.; Gurnett, A.; Nare, B.; Liberator, P.; Singh, S.B. Highly substituted terphenyls as inhibitors of parasite cGMP-dependent protein kinase activity (2006), J. Nat. Prod., 69, 710-712.
Organisms: Eimeria tenella, Toxoplasma gondii
Substrates and products: ATP + a peptide -> ADP + a phosphorylated peptide [Eimeria tenella, Toxoplasma gondii]
Cofactors: ATP [Eimeria tenella, Toxoplasma gondii]
Metals and ions: Mg2+ [Eimeria tenella, Toxoplasma gondii]
Inhibitors (-): 4-methoxy-3,6-diphenylcyclohexa-3,5-diene-1,2-dione (isolated from a microbial extract of a Phoma sp.) [Eimeria tenella, Toxoplasma gondii]; 4-[2-(4-fluorophenyl)-5-(1-methylpiperidin-4-yl)-1H-pyrrol-3-yl]pyridine (a synthetic compound) [Eimeria tenella, Toxoplasma gondii]; 6'-methoxy-1,1':4',1''-terphenyl-2,2',5'-triol (isolated from a microbial extract of a Phoma sp.) [Eimeria tenella, Toxoplasma gondii]; 6'-methoxy-1,1':4',1''-terphenyl-2,2',5,5'-tetrol (isolated from a microbial extract of a Phoma sp.) [Eimeria tenella, Toxoplasma gondii]; terferol (isolated from a microbial extract of a Phoma sp.) [Eimeria tenella, Toxoplasma gondii]
IC50: 0.000001 mM for 4-[2-(4-fluorophenyl)-5-(1-methylpiperidin-4-yl)-1H-pyrrol-3-yl]pyridine [Eimeria tenella]; 0.00021 mM for 4-[2-(4-fluorophenyl)-5-(1-methylpiperidin-4-yl)-1H-pyrrol-3-yl]pyridine [Toxoplasma gondii]; 0.0009 mM for 4-methoxy-3,6-diphenylcyclohexa-3,5-diene-1,2-dione [Eimeria tenella]; 0.0039 mM for terferol [Eimeria tenella]; 0.0052 mM for 6'-methoxy-1,1':4',1''-terphenyl-2,2',5'-triol [Eimeria tenella]; 0.0058 mM for 6'-methoxy-1,1':4',1''-terphenyl-2,2',5,5'-tetrol [Eimeria tenella]; 0.0095 mM for 6'-methoxy-1,1':4',1''-terphenyl-2,2',5,5'-tetrol [Toxoplasma gondii]; 0.0104 mM for 6'-methoxy-1,1':4',1''-terphenyl-2,2',5'-triol [Toxoplasma gondii]; 0.0268 mM for terferol [Toxoplasma gondii]
Names used: PKG [Eimeria tenella, Toxoplasma gondii]

Zhang, Y.W.; Gesmonde, J.; Ramamoorthy, S.; Rudnick, G. Serotonin transporter phosphorylation by cGMP-dependent protein kinase is altered by a mutation associated with obsessive compulsive disorder (2007), J. Neurosci., 27, 10878-10886.
Organisms: Homo sapiens
Natural substrates and products: ATP + human serotonin transporter -> ADP + phosphorylated human serotonin transporter (i.e. hSERT, the naturally occuring hSERT mutant I425V is associated with obsessive-compulsive disorder and other neuropsychiatric disorders)
Substrates and products: ATP + human serotonin transporter -> ADP + phosphorylated human serotonin transporter (i.e. hSERT, no activity with hSERT mutants T276A or T276D, active with hSERT mutant I425V); ATP + human serotonin transporter mutant I425V -> ADP + phosphorylated human serotonin transporter mutant I425V; ATP + human serotonin transporter mutant T267A -> ADP + phosphorylated human serotonin transporter mutant T267A; ATP + human serotonin transporter mutant T267A/I425V -> ADP + phosphorylated human serotonin transporter mutant T267A/I425V; ATP + human serotonin transporter mutant T267D -> ADP + phosphorylated human serotonin transporter mutant T267D; ATP + human serotonin transporter mutant T267D/I425V -> ADP + phosphorylated human serotonin transporter mutant T267D/I425V; ATP + human serotonin transporter mutant T267E -> ADP + phosphorylated human serotonin transporter mutant T267E
Cofactors: ATP
Activators (+): 8-Br-cGMP
Inhibitors (-): 8-(4-chlorophenylthio)guanosine 3',5'-cyclic monophosphorothioate Rp-isomer
KM: kinetics; 0.00008 mM for human serotonin transporter T267D/I425V; 0.00011 mM for human serotonin transporter T267D; 0.00012 mM for human serotonin transporter T267A/I425V; 0.00013 mM for human serotonin transporter T267E; 0.00019 mM for human serotonin transporter T267A; 0.00024 mM for human serotonin transporter; 0.00026 mM for human serotonin transporter I425V
Variants: expression of wild-type and mutant human serotonin transporters in HeLa cells and effects on activation through phosphorylation by PKG and cell metabolism, overview

Broderick, K.E.; Zhang, T.; Rangaswami, H.; Zeng, Y.; Zhao, X.; Boss, G.R.; Pilz, R.B. Guanosine 3,5-cyclic monophosphate (cGMP)/cGMP-dependent protein kinase induce interleukin-6 transcription in osteoblasts (2007), Mol. Endocrinol., 21, 1148-1162.
Organisms: Homo sapiens, Rattus norvegicus
Natural substrates and products: transcriptional regulation by the cgMP/PKG pathway affects the amount of IL-6 expression, cGMP-induced PKG activates the IL-6 promoter involving cis-acting DNA elements and transcription factors, the activation is prevented by actinomycin D, regulation system, overview [Homo sapiens, Rattus norvegicus]
Cofactors: ATP [Homo sapiens, Rattus norvegicus]
Activators (+): 8-bromo-cGMP [Homo sapiens, Rattus norvegicus]; cGMP [Homo sapiens, Rattus norvegicus]; mechanical stress also induces the enzyme, e.g. in lung epithelial cells, umbilical vein endothelial cells, and osteoblasts [Homo sapiens]
Localisation: cytoplasm (PKG1, primarily in cGMP untreated cells) [Homo sapiens, Rattus norvegicus]; nucleus (PKG1, primarily in cGMP or 8-bromo-cGMp treated cells) [Homo sapiens, Rattus norvegicus]
Source tissue: epithelial cell [Homo sapiens]; lung (epithelium) [Homo sapiens]; osteoblast (primary) [Homo sapiens]; osteosarcoma cell [Rattus norvegicus]; umbilical vein endothelium [Homo sapiens]; UMR-106 cell [Rattus norvegicus]
Names used: guanosine 3,5-cyclic monophosphate-dependent protein kinase [Homo sapiens, Rattus norvegicus]; PKG [Homo sapiens, Rattus norvegicus]

Guo, L.W.; Ruoho, A.E. Inhibition of cGMP-dependent protein kinase by the regulatory subunit of photoreceptor cGMP phosphodiesterase (2006), Neurosci. Lett., 401, 252-255.
Organisms: Bos taurus
Protein: PKGIalpha
Inhibitors (-): regulatory subunit of photoreceptor cGMP phosphodiesterase (inhibits PKGIalpha, the N-terminal 61 amino acids are important containing a cationic region)
Source tissue: brain; commercial preparation; eye; neuron (photosensitive)
Names used: PKGI

Qin, X.; Zheng, X.; Qi, H.; Dou, D.; Raj, J.U.; Gao, Y. cGMP-dependent protein kinase in regulation of basal tone and in nitroglycerin- and nitric-oxide-induced relaxation in porcine coronary artery (2007), Pflugers Arch., 454, 913-923.
Organisms: Sus scrofa
Protein: PKG type I
Natural substrates and products: PKG is involved in the regulation of basal tension and plays a primary role in relaxation induced by nitrovasodilators, whereas PKA may play a minor role
Cofactors: ATP
Metals and ions: Mg2+
Activators (+): cGMP
Inhibitors (-): no inhibition by the PKA-specific inhibitor myristoylated PKI; Rp-8-Br-PET-cGMPS (the PKG inhibitor has no effect in vivo on the basal tension of vessels treated with nitro-L-arginine, nitro-L-arginine plus indomethacin, or of vessels denuded of the endothelium, overview)
Source tissue: coronary artery
Subunits: x * 75000, PKG type I, SDS-PAGE
Molecular weight: 75000 Da (x * 75000, PKG type I, SDS-PAGE)
pH optimum: 7.4 (assay at)
Temperature optimum: 30 °C (assay at)
Names used: PKG; PKG type I

Dawson-Scully, K.; Armstrong, G.A.; Kent, C.; Robertson, R.M.; Sokolowski, M.B. Natural variation in the thermotolerance of neural function and behavior due to a cGMP-dependent protein kinase (2007), PLoS ONE, 2, e773.
Organisms: Drosophila melanogaster
Protein: gene for
Natural substrates and products: reduced enzyme activity leads to increased thermotolerance of synaptic transmission at the larval neuromuscular junction, PKG and the for gene polymorphism associated with the allelic variation in for may provide populationswith natural variantion in heat stress tolerance, the for gene function in behaviour is conserved across most organisms, overview
Cofactors: ATP
Metals and ions: Mg2+
Activators (+): 8-bromo-cGMP (PKG activator 8-bromo-cGMP abolishes thermoprotective effect of a prior heat shock); cGMP
Inhibitors (-): KT5823 (a specific PKG inhibitor, PKG inhibition induces rapid thermotolerance of neural circuitry)
Source tissue: larva; muscle
Cloning: the enzyme is encoded by the foraging gene for which shows polymorphisms associated with the allelic variation in for
Names used: PKG